Reaction catalysed:
- ADP-D-ribose + H2O = D-ribose 5-phosphate + AMP + 2 H(+)
Rhea reactions: ADP-D-ribose + H2O = D-ribose 5-phosphate + AMP + 2 H(+) (RHEA:10412)
Cofactors recorded on its proteins: Mg(2+) (29), Mn(2+) (11), Zn(2+) (1)

Swiss-Prot proteins (31 in 19 organisms):
- Arabidopsis thaliana (Mouse-ear cress): At4g24730 (Q9SB68), NUDT10 (Q6NPD7), NUDT14 (Q9SZ63), NUDT23 (P93740), NUDT2 (Q94B74), NUDT4 (Q9LE73), NUDT6 (Q9SJC4), NUDT7 (Q9SU14)
- Autographa californica nuclear polyhedrosis virus (AcMNPV): P21290
- Bacillus subtilis (strain 168): nudF (P54570)
- Bos taurus (Bovine): NUDT14 (Q05B60)
- Escherichia coli (strain K12): nudF (Q93K97)
- Escherichia coli O157:H7: nudF (P83843)
- Escherichia coli O6:H1 (strain CFT073 / ATCC 700928 / UPEC): nudF (P83842)
- Haemophilus influenzae (strain ATCC 51907 / DSM 11121 / KW20 / Rd): nudF (P44684)
- Homo sapiens (Human): NUDT14 (O95848), NUDT5 (Q9UKK9), NUDT9 (Q9BW91)
- Methanocaldococcus jannaschii (strain ATCC 43067 / DSM 2661 / JAL-1 / JCM 10045 / NBRC 100440) (Methanococcus jannaschii): nudF (Q58549)
- Mus musculus (Mouse): Nudt14 (Q9D142), Nudt5 (Q9JKX6), Nudt9 (Q8BVU5)
- Mycobacterium tuberculosis (strain ATCC 25618 / H37Rv): Rv1700 (I6X235)
- Oryza sativa subsp. japonica (Rice): Os07g0688000 (Q8H5F8)
- Pongo abelii (Sumatran orangutan) (Pongo pygmaeus abelii): NUDT5 (Q5RCY2)
- Rattus norvegicus (Rat): Nudt5 (Q6AY63), Nudt9 (Q5XIG0)
- Saccharomyces cerevisiae (strain ATCC 204508 / S288c) (Baker's yeast): YSA1 (Q01976)
- Shigella flexneri: nudF (P83844)
- Sus scrofa (Pig): NUDT14 (Q865Y9)
- Triticum aestivum (Wheat): NPP (D9YT79)

This is EC 3.6.1.13, ADP-ribose diphosphatase.
Other names: adenosine diphosphoribose pyrophosphatase; ADP-ribose phosphohydrolase; ADP-ribose pyrophosphatase; ADP-ribose ribophosphohydrolase; ADPR-PPase
Class: Hydrolases (EC 3.-.-.-) > Acting on acid anhydrides (EC 3.6.-.-) > In phosphorus-containing anhydrides (EC 3.6.1.-)
